G-Protein Coupled Receptors Engage the Mammalian Hippo pathway through F-Actin
G-Protein Coupled Receptors Engage the Mammalian Hippo pathway through F-Actin. Laura Regué, et al. Bioessays. ;35(5):430-435. PMC4092039, F1

Cell membrane complexes located at tight junctions (Par3/Par6/aPKC), adherens junctions (cadherins/catenins) and the apical (Crumbs, Pals1, Patj) and basolateral (Scribble/Dlg1/Lgl) polarity complexes each signal to the core kinase cassette through poorly understood mechanism. The kinase cassette consists of Mst1/Mst2, orthologs of Drosophila Hippo, the scaffold Sav1 and Lats1/Lats2 and Mob1A/B an Mst1/Mst2 substrate and Lats1/Lats2 activator. Lst1/Lats2 directly phosphorylates the YAP and TAZ transcriptional coactivators, enabling the binding of 14-3-3 which promotes nuclear exit. Cytoplasmic sequestration of YAP is also caused by binding to Angiomotin or alpha-Catenin. Solid lines indicate direct interactions, dashed lines indicate regulation by unknown mechanisms and/or intermediaries; green indicates an activating input, red inhibitory.

Possible Homo sapiens genes, matched automatically to the figure's text: CRB3, MST1, SAV1, AMOT, LATS1, LATS2, CDH1, SCRIB
